Organism: Homo sapiens
Source: miRTarBase
Content: experimentally tested microRNA to target interactions; genes are those of the organism named

Repressed targets with strong evidence (1):
- BTK (Bruton tyrosine kinase): ChIP-seq, Immunoblot, Luciferase reporter assay, Western blot (site AUGAAAAUAUUUUUUAGGAGGGA); PMID 27756747

Weak evidence from HITS-CLIP, PMID 19536157 (33):
CACNB1, CAPN6, HOXB8, LTB4R2, OSTM1, CYB561D1, FKRP, PAOX, TBL2, WDR37, URM1, AMZ1, CRTC1, SEC14L6, ENTHD1, ANKMY1, POU5F1, HIVEP3, PEBP1, LRSAM1, SACK1F, APBA1, FADS1, MAPK1, APOA5,
SZT2, UTP4, GPR146, MAPKBP1, KIFC3, CHD4, MTRNR2L1, RETSAT

Weak evidence from HITS-CLIP, PMID 23313552 (6):
- ITGA5 (integrin subunit alpha 5)
- CDK9 (cyclin dependent kinase 9)
- TEF (TEF transcription factor, PAR bZIP family member)
- TIMM10 (translocase of inner mitochondrial membrane 10)
- GET4 (guided entry of tail-anchored proteins factor 4)
- RUNX1 (RUNX family transcription factor 1)

Weak evidence from HITS-CLIP, PMID 23824327 (164):
DCTN5, QTMAN, CCDC9B, MACROD2, LINC00598, SHB, RNF168, ZMIZ2, PLEKHA2, POMGNT1, GPR45, MACC1, ZNF48, CD68, LSAMP, MON1B, KCNK12, SELENON, KLHL21, ERN1, WFDC6, CEP70, JPH3, SAMHD1, DERL2,
BTBD3, GDE1, SMYD1, TMEM170B, RAP2B, PIP4K2B, SPIRE2, EIF2B2, MCTP1, ZBTB16, MRPS27, EMX2, PPP1R3G, STK40, SH3BP5L, PHF21B, SCUBE3, TOGARAM2, DVL1, THBS2, ZDHHC5, GABRG2, SLC5A12, STX1B, NIPAL1,
XPNPEP3, TRAFD1, MYO5A, TECPR2, SEMA3E, ZNF831, ZSCAN29, QPRT, TENM4, RHOB, SND1, SRD5A1, TNFAIP3, RAB43, CXXC5, SORD, GTPBP10, SMG7, CENPN, PDCL, ITGAL, RAB11FIP1, HRK, PI4K2B, REL,
LCOR, PDRG1, ORMDL3, LRRC3C, FOXE1, CTIF, ARRB1, KRT32, BHLHE22, ZNF562, C1orf50, PSMB5, GPC5, XRCC2, LRRC47, CLDN1, NAV1, SH3PXD2A, VN1R1, TNFSF15, FBXL18, LGALSL, GPC4, MYOCD, UBXN11,
PRXL2A, KIAA1958, MTFR1L, GIPC1, SHANK2, ATP6AP1L, ZNF644, AGTRAP, SLC26A9, DPY19L1, BHLHE40, STC1, GPR55, MCU, ETV3, RANBP2, CACNB2, BCL11B, CYP2B6, SVOP, LENG9, KCNJ6, APBB3, PDLIM5, SIT1,
ZNF225, PRKAG1, MDFI, CNNM3, TMEM45B, DSN1, CDH8, NEXMIF, SLC12A5, PIK3C2B, PTGR3, CYP27C1, METTL1, PHF1, DTHD1, SLC22A6, FAM20B, MYO10, GPR107, SZRD1, SRARP, SMARCE1, AREL1, EPHX2, GRIN2B,
TSKU, ST3GAL1, FAAP24, SLC35B1, ARSL, TMEM170A, SRSF7, ZNF431, SELPLG, FOXK2, TMEM109, TRIM39, STOML1, MYO1F

Weak evidence from HITS-CLIP, PMID 27418678 (1):
CD82

Weak evidence from HITS-CLIP, PMID 28735896 (1):
- NKX6-3 (NK6 homeobox 3)

Weak evidence from PAR-CLIP, PMID 20371350 (3):
- SLC35H1 (solute carrier family 35 member H1)
- FAM204A (family with sequence similarity 204 member A)
- ZBTB7A (zinc finger and BTB domain containing 7A)

Weak evidence from PAR-CLIP, PMID 21572407 (3):
- MAZ (MYC associated zinc finger protein)
- RXRA (retinoid X receptor alpha)
- TMA16 (translation machinery associated 16 homolog)

Weak evidence from PAR-CLIP, PMID 22012620 (8):
AACS, ANKRD65, C6orf47, MAP4K5, RAB30, SLCO1B3, TMEM74B, TNFRSF10D

Weak evidence from PAR-CLIP, PMID 22100165 (3):
- MOCOS (molybdenum cofactor sulfurase)
- MAGEB10 (MAGE family member B10)
- PALM2AKAP2 (PALM2 and AKAP2 fusion)

Weak evidence from PAR-CLIP, PMID 22291592 (1):
- SEC63 (SEC63 protein translocation regulator)

Weak evidence from PAR-CLIP, PMID 23446348 (4):
BRIX1, NSD1, NSFL1C, UBE2K

Weak evidence from PAR-CLIP, PMID 23592263 (5):
- BCORL1 (BCL6 corepressor like 1)
- PPIC (peptidylprolyl isomerase C)
- VAV3 (vav guanine nucleotide exchange factor 3)
- PLD6 (phospholipase D family member 6)
- PHF19 (PHD finger protein 19)

Weak evidence from PAR-CLIP, PMID 24398324 (2):
DNAJA1, SKIL

Weak evidence from PAR-CLIP, PMID 26701625 (7):
- FBRS (fibrosin)
- SH2D5 (SH2 domain containing 5)
- SLC29A1 (solute carrier family 29 member 1 (Augustine blood group))
- RGP1 (RGP1 partner of RAB6A GEF complex)
- HMGA1 (high mobility group AT-hook 1)
- FSTL1 (follistatin like 1)
- WDR45B (WD repeat domain 45B)

Weak evidence from PAR-CLIP, PMID 27292025 (5):
EPHA6, H2BC7, HMGN2, POFUT2, SUSD1

microRNA: hsa-miR-4667-3p
